MNXR172984: 15217

Reaction: (S)-3-hydroxybutanoate [side 1] + Na(+) [side 1] = (S)-3-hydroxybutanoate [side 2] + Na(+) [side 2]
Mass and charge balanced. Transport between compartments.
Compounds:
- (S)-3-hydroxybutanoate (MNXM1104966; chebi:11047), C4H7O3, charge -1, SMILES C[C@H](O)CC(=O)[O-]
- Na(+) (MNXM27; chebi:29101), Na, charge 1, SMILES [Na+]

The same reaction in each source database:
- SABIO-RK 15217#1 (15217): Na+ [inside] + (S)-3-Hydroxybutanoate [inside] <=> Na+ [outside] + (S)-3-Hydroxybutanoate [outside]
